unm_mh11 (ZFIN:ZDB-GENE-180320-4)
GO-CAM causal activity model. Organism: Danio rerio.

Annotated activities:
- ZDB-GENE-180320-4 acts causally upstream of or within pigmentation [PMID 28835471]